Glutamate metabolism in an organism that the file does not name
Subsystem of Published model iMP429_fixed, a genome-scale metabolic model of an organism that the file does not name. It holds 2 reactions and 2 genes.
The model file names no subsystems; reactions are grouped by the subsystem or pathway that their identifiers have in BiGG, VMH, KEGG or MetaCyc, so a group may be only a fragment of its pathway.

1. glutamine synthetase (GLNS), EC 6.3.1.2
   ATP(4-) + L-Glutamate + Ammonium -> ADP + L-Glutamine + H+ + phosphate  (cytosol)
   Genes: stu1776

2. glutamate dehydrogenase NADP (GLUDy), EC 1.4.1.13, 1.4.1.3, 1.4.1.4
   L-Glutamate + H2O + NADP+ <-> 2-Oxoglutarate + H+ + NADPH + Ammonium  (cytosol)
   Genes: stu0430

Genes: stu1776, stu0430